# wg, wingless (Drosophila melanogaster)

Lipid-related gene in the LIPID MAPS Proteome Database (LMP009144). Gene ID 34009. UniProt P09615.

Synonyms: Br; CG4889; Dint-1; Dm Wg; Dm-1; Dmel\CG4889; DWint-1; dWnt; DWnt-1; fg; Gla; I; int-1; l(2)02657; l(2)rO727; l(2)wg; Sp; spd; Wg; WG; wgl; wnt; Wnt; WNT; Wnt-1; Wnt/Wg; wnt1; Wnt1
Map Location: 27F1-27F1
GO process: Wnt signaling pathway (IEA); multicellular organismal development (IEA)
GO component: proteinaceous extracellular matrix (IEA)
Domains: Wnt; Wnt protein, conserved site